Reaction: O-[S-(13Z,25Z-tetratetracontadienoylpantetheine)-4'-phosphoryl]-L-serine residue (MNXM11020) + Malonyl-acyl-carrierprotein- (MNXM731940) = O-[S-3-oxo-(15Z,27Z-hexatetracontadienoylpantetheine)-4'-phosphoryl]-L-serine residue (MNXM11025) + CO2 (MNXM13) + Holo-ACP-Synthases (MNXM527166)
Not balanced or not checked.
Compounds:
- O-[S-(13Z,25Z-tetratetracontadienoylpantetheine)-4'-phosphoryl]-L-serine residue (MNXM11020; chebi:87898), C58H107N3O9PS*2, charge -1, SMILES [*]N[C@@H](COP(=O)([O-])OCC(C)(C)[C@@H](O)C(=O)NCCC(=O)NCCSC(=O)CCCCCCCCCCC/C=C\CCCCCCCCCC/C=C\CCCCCCCCCCCCCCCCCC)C([*])=O
- Malonyl-acyl-carrierprotein- (MNXM731940; seedM:cpd11492)
- O-[S-3-oxo-(15Z,27Z-hexatetracontadienoylpantetheine)-4'-phosphoryl]-L-serine residue (MNXM11025; chebi:87899), C60H109N3O10PS*2, charge -1, SMILES [*]N[C@@H](COP(=O)([O-])OCC(C)(C)[C@@H](O)C(=O)NCCC(=O)NCCSC(=O)CC(=O)CCCCCCCCCCC/C=C\CCCCCCCCCC/C=C\CCCCCCCCCCCCCCCCCC)C([*])=O
- CO2 (MNXM13; chebi:16526), CO2, charge 0, SMILES O=C=O
- Holo-ACP-Synthases (MNXM527166; seedM:cpd27255)

The same reaction in each source database:
- ModelSEED: Malonyl-acyl-carrierprotein- + a cis,cis-delta13,25-C44:2-[acp] = CO2 + Holo-ACP-Synthases + a cis,cis-delta15,27-3-oxo-C46:2-[acp]

Names: cis,cis-delta15,27-3-oxo-C46:2-[acyl-carrier protein] synthase; RXN1G-424.c; beta-ketoacyl-[acyl-carrier-protein] synthase II
EC numbers: 2.3.1.179 (beta-ketoacyl-[acyl-carrier-protein] synthase II)
Source identifiers: ModelSEED rxn26654
MetaNetX MNXR177843
